Reaction: (13S)-hydroperoxy-(9Z,11E)-octadecadienoate + 2 glutathione = glutathione disulfide + (13S)-hydroxy-(9Z,11E)-octadecadienoate + H2O
Mass and charge balanced.
Compounds:
- (13S)-hydroperoxy-(9Z,11E)-octadecadienoate (MNXM1104179; chebi:57466), C18H31O4, charge -1, SMILES CCCCC[C@@H](/C=C/C=C\CCCCCCCC(=O)[O-])OO
- glutathione (MNXM490899; chebi:57925), C10H16N3O6S, charge -1, SMILES [NH3+][C@@H](CCC(=O)N[C@@H](CS)C(=O)NCC(=O)[O-])C(=O)[O-]
- glutathione disulfide (MNXM1371191; chebi:58297), C20H30N6O12S2, charge -2, SMILES [NH3+][C@@H](CCC(=O)N[C@@H](CSSC[C@H](NC(=O)CC[C@H]([NH3+])C(=O)[O-])C(=O)NCC(=O)[O-])C(=O)NCC(=O)[O-])C(=O)[O-]
- (13S)-hydroxy-(9Z,11E)-octadecadienoate (MNXM730620; chebi:90850), C18H31O3, charge -1, SMILES CCCCC[C@H](O)/C=C/C=C\CCCCCCCC(=O)[O-]
- H2O (WATER; mnx:WATER), H2O, charge 0, SMILES [H]O[H]

The same reaction in each source database:
- MetaCyc: (13S)-HPODE + 2 glutathione => 13(S)-HODE + glutathione disulfide + H2O
- Rhea: (13S)-hydroperoxy-(9Z,11E)-octadecadienoate + 2 glutathione = (13S)-hydroxy-(9Z,11E)-octadecadienoate + glutathione disulfide + H2O

Names: phospholipid-hydroperoxide glutathione peroxidase
EC numbers: 1.11.1.12 (phospholipid-hydroperoxide glutathione peroxidase)
Source identifiers: MetaCyc RXN-23460, Rhea 48888
MetaNetX MNXR169300
